EC 6.2.1.40: 4-hydroxybutyrate--CoA ligase (AMP-forming)

Reaction catalysed:
- 4-hydroxybutanoate + ATP + CoA = 4-hydroxybutanoyl-CoA + AMP + diphosphate
Other names: 4-hydroxybutyrate--CoA ligase; 4-hydroxybutyrate-CoA synthetase
Comments:
- Isolated from the archaeon Metallosphaera sedula.
- Involved in the 3-hydroxypropanoate/4-hydroxybutanoate cycle. cf. EC 6.2.1.56.
Class: Ligases (EC 6.-.-.-) > Forming carbon-sulfur bonds (EC 6.2.-.-) > Acid--thiol ligases (EC 6.2.1.-)
Rhea reactions: 4-hydroxybutanoate + ATP + CoA = 4-hydroxybutanoyl-CoA + AMP + diphosphate (RHEA:23128)
Cofactors recorded on its proteins: Mg(2+) (2), Mn(2+) (2)

Swiss-Prot proteins (2 in 1 organisms):
- Metallosphaera sedula (strain ATCC 51363 / DSM 5348 / JCM 9185 / NBRC 15509 / TH2): Msed_0406 (A4YDT1), Msed_0394 (A4YDR9)
